A human disease entry

## Pathogens
* Vibrio vulnificus
* pore-forming toxin
* membrane-damaging toxin

The disease described above: Vibrio vulnificus infection
KEGG disease H00308
Category: Bacterial infectious disease

Vibrio vulnificus is a gram-negative bacillus found in warm coastal waters. It causes two distinct syndromes: a primary septicemia related to seafood consumption and a necrotizing wound infection acquired by exposing open wounds to contaminated seawater.

## Classification
* Human diseases in ICD-11 classification > 01 Certain infectious or parasitic diseases > Gastroenteritis or colitis of infectious origin > Bacterial intestinal infections > 1A01  Intestinal infection due to other Vibrio
* Genome-based classification of infectious diseases > Bacterial infections > Infections caused by other gamma proteobacteria

## Cross-references
* ICD-11: 1A01
* MeSH: C536348

## References
* Horseman MA and Surani S. A comprehensive review of Vibrio vulnificus: an important cause of severe sepsis and skin and soft-tissue infection. Int J Infect Dis 15:e157-66 (2011) PMID:21177133 [description, env_factor, drug]
* Bross MH et al. Vibrio vulnificus infection: diagnosis and treatment. Am Fam Physician 76:539-44 (2007) PMID:17853628 [description, env_factor]
